valine degradation II (PWY-5057)

Organism: Pseudomonas aeruginosa PAO1
Source: PAMDB

Proteins:
Branched-chain-amino-acid aminotransferase (ilvE, PA5013); alcohol dehydrogenase (adhA, PA5427); probable alcohol dehydrogenase (Zn-dependent) (PA4097); S-(hydroxymethyl)glutathione dehydrogenase (frmA, PA3629); probable alcohol dehydrogenase (Zn-dependent) (PA2275); probable alcohol dehydrogenase (Zn-dependent) (PA2188); probable alcohol dehydrogenase (Zn-dependent) (PA2158); alcohol dehydrogenase (Zn-dependent) (PA2119)

Metabolites:
NAD+; isobutanol; NADH; H+; isobutanal; CO2; 2-oxoglutarate; L-valine; L-glutamate; 3-methyl-2-oxobutanoate